Phenylalanine metabolism (PW000921, ec00360)

Organism: Escherichia coli K-12 MG1655
Source: ECMDB

Proteins:
2,3-dihydroxyphenylpropionate/2,3-dihydroxicinnamic acid 1,2-dioxygenase (mhpB, b0348, P0ABR9); 2-hydroxy-6-oxononadienedioate/2-hydroxy-6-oxononatrienedioate hydrolase (mhpC, b0349, P77044); 2-keto-4-pentenoate hydratase (mhpD, b0350, P77608); 3-(3-hydroxy-phenyl)propionate/3-hydroxycinnamic acid hydroxylase (mhpA, b0347, P77397); 3-phenylpropionate-dihydrodiol/cinnamic acid-dihydrodiol dehydrogenase (hcaB, b2541, P0CI31); 3-phenylpropionate/cinnamic acid dioxygenase ferredoxin subunit (hcaC, b2540, P0ABW0); 3-phenylpropionate/cinnamic acid dioxygenase subunit alpha (hcaE, b2538, P0ABR5); 3-phenylpropionate/cinnamic acid dioxygenase subunit beta (hcaF, b2539, Q47140); 4-hydroxy-2-oxovalerate aldolase (mhpE, b0352, P51020); Acetaldehyde dehydrogenase (mhpF, b0351, P77580); Aromatic amino acid transport protein AroP (aroP, b0112, P15993); Aromatic-amino-acid aminotransferase (tyrB, b4054, P04693); Aspartate aminotransferase (aspC, b0928, P00509); Beta-ketoadipyl-CoA thiolase (paaJ, b1397, P0C7L2); Branched-chain-amino-acid aminotransferase (ilvE, b3770, P0AB80); Catalase-peroxidase (katG, b3942, P13029); Cytochrome c-552 (nrfA, b4070, P0ABK9); D-amino acid dehydrogenase small subunit (dadA, b1189, P0A6J5); Fatty acid oxidation complex subunit alpha (fadB, b3846, P21177); Fatty acid oxidation complex subunit alpha_ (fadJ, b2341, P77399); Histidinol-phosphate aminotransferase (hisC, b2021, P06986); Inner membrane protein yddG (yddG, b1473, P46136); P-protein (pheA, b2599, P0A9J8); Phenylacetaldehyde dehydrogenase (feaB, b1385, P80668); Phenylacetate-coenzyme A ligase (paaK, b1398, P76085); Phenylacetic acid degradation protein paaA (paaA, b1388, P76077); Phenylacetic acid degradation protein paaB (paaB, b1389, P76078); Phenylacetic acid degradation protein paaC (paaC, b1390, P76079); Phenylacetic acid degradation protein paaD (paaD, b1391, P76080); Primary amine oxidase (tynA, b1386, P46883); Probable 3-hydroxybutyryl-CoA dehydrogenase (paaH, b1395, P76083); Probable enoyl-CoA hydratase paaF (paaF, b1393, P76082); Probable enoyl-CoA hydratase paaG (paaG, b1394, P77467); Probable phenylacetic acid degradation NADH oxidoreductase paaE (paaE, b1392, P76081); Protein maoC (maoC, b1387, P77455); Uncharacterized protein YbjE (ybjE, b0874, P75826); thioesterase, most active with ring-hydroxylated phenylacetyl-coenzyme A thioesters (paaI, b1396, P76084)

Metabolites:
(3S)-3-Hydroxyadipyl-CoA; 2-(1,2-Epoxy-1,2-dihydrophenyl)acetyl-CoA; 2-Hydroxy-2,4-pentadienoate; 2-Hydroxy-6-ketononadienedicarboxylate; 2-Hydroxy-6-ketononatrienedioate; 2-Oxepin-2(3H)-ylideneacetyl-CoA; 3-(2,3-Dihydroxyphenyl)propanoate; 3-(2,3-Dihydroxyphenyl)propionic acid; 3-(3-Hydroxyphenyl)propanoic acid; 3-(3-Hydroxyphenyl)propionate; 3-Hydroxybutyryl-CoA; 3-Hydroxycinnamic acid; 3-Oxo-5,6-dehydrosuberyl-CoA; 3-Oxo-5,6-dehydrosuberyl-CoA semialdehyde; 3-Oxoadipyl-CoA; 4-Hydroxy-2-oxopentanoate; 4-Hydroxybenzoic acid; 5-Carboxy-2-pentenoyl-CoA; Acetaldehyde; Acetoacetyl-CoA; Acetyl-CoA; Adenosine monophosphate; Adenosine triphosphate; Aldehyde; Ammonia; Aromatic amino acid; Aromatic oxo acid; Benzeneacetic acid; Butyryl-CoA; Carbon dioxide; Chorismate; Coenzyme A; D-Phenylalanine; Fumaric acid; Histidinol phosphate; Hydrocinnamic acid; Hydrogen ion; Hydrogen peroxide; Imidazole acetol-phosphate; L-Aspartic acid; L-Glutamate; L-Phenylalanine; L-Tyrosine; Malonyl-CoA; NAD; NADH; NADP; NADPH; Oxalacetic acid; Oxoglutaric acid; Oxygen; Phenylacetaldehyde; Phenylacetyl-CoA; Phenylethylamine; Phenylpyruvic acid; Prephenate; Pyridoxal 5'-phosphate; Pyrophosphate; Pyruvic acid; Succinic acid; Succinyl-CoA; Trans-2,3-Dihydroxycinnamate; Water; alpha-Ketoglutarate; cis-3-(3-Carboxyethenyl)-3,5-cyclohexadiene-1,2-diol; cis-3-(Carboxy-ethyl)-3,5-cyclo-hexadiene-1,2-diol; ferroheme b; trans-2,3-Dehydroacyl-CoA; trans-Cinnamic acid

Reactions of these enzymes among the pathway's metabolites:
1. 2 Hydrogen peroxide => 2 Water + Oxygen; enzyme: Catalase-peroxidase (katG)
2. 2-Hydroxy-6-ketononatrienedioate + Water => Hydrogen Ion + Fumaric acid + 2-Hydroxy-2,4-pentadienoate; enzyme: 2-hydroxy-6-oxononadienedioate/2-hydroxy-6-oxononatrienedioate hydrolase (mhpC)
3. 3-(3-Hydroxyphenyl)propanoic acid + NADH + Hydrogen Ion + Oxygen => 3-(2,3-dihydroxyphenyl)propanoate + NAD + Water; enzyme: 3-(3-hydroxy-phenyl)propionate/3-hydroxycinnamic acid hydroxylase (mhpA)
4. 3-(2,3-dihydroxyphenyl)propanoate + Oxygen => 2-Hydroxy-6-ketononadienedicarboxylate + Hydrogen Ion; enzyme: 2,3-dihydroxyphenylpropionate/2,3-dihydroxicinnamic acid 1,2-dioxygenase (mhpB)
5. trans-Cinnamic acid + Hydrogen Ion + Oxygen + NADH => cis-3-(3-Carboxyethenyl)-3,5-cyclohexadiene-1,2-diol + NAD; enzyme: 3-phenylpropionate/cinnamic acid dioxygenase ferredoxin subunit (hcaC), 3-phenylpropionate/cinnamic acid dioxygenase subunit alpha (hcaE), 3-phenylpropionate/cinnamic acid dioxygenase subunit beta (hcaF)
6. Hydrocinnamic acid + NADH + Oxygen <=> NAD + cis-3-(Carboxy-ethyl)-3,5-cyclo-hexadiene-1,2-diol; enzyme: 3-phenylpropionate/cinnamic acid dioxygenase subunit alpha (hcaE)
7. 4-hydroxy-2-oxopentanoate + 4-Hydroxy-2-oxopentanoate => Pyruvic acid + Acetaldehyde; enzyme: 4-hydroxy-2-oxovalerate aldolase (mhpE)
8. Acetaldehyde + Coenzyme A + NAD => Hydrogen Ion + NADH + Acetyl-CoA; enzyme: Acetaldehyde dehydrogenase (mhpF)
9. L-Phenylalanine + Oxygen <=> Oxoglutaric acid + Phenylpyruvic acid; enzyme: Aromatic-amino-acid aminotransferase (tyrB)
10. 3-Oxoadipyl-CoA + Coenzyme A => Acetyl-CoA + Succinyl-CoA; enzyme: Beta-ketoadipyl-CoA thiolase (paaJ)
11. Chorismate => Prephenate; enzyme: P-protein (pheA)
12. Prephenate + Hydrogen Ion => Carbon dioxide + Water + Phenylpyruvic acid; enzyme: P-protein (pheA)
13. Phenylacetyl-CoA + Oxygen + NADPH + Hydrogen ion <=> 2-(1,2-Epoxy-1,2-dihydrophenyl)acetyl-CoA + Water + NADP; enzyme: Phenylacetic acid degradation protein paaA (paaA), Phenylacetic acid degradation protein paaB (paaB), Phenylacetic acid degradation protein paaC (paaC), Phenylacetic acid degradation protein paaD (paaD), Probable phenylacetic acid degradation NADH oxidoreductase paaE (paaE)
14. 2-(1,2-Epoxy-1,2-dihydrophenyl)acetyl-CoA => 2-Oxepin-2(3H)-ylideneacetyl-CoA; enzyme: Probable enoyl-CoA hydratase paaF (paaF), Probable enoyl-CoA hydratase paaG (paaG)
15. 2-Oxepin-2(3H)-ylideneacetyl-CoA + Water <=> 3-Oxo-5,6-dehydrosuberyl-CoA semialdehyde; enzyme: Protein maoC (maoC)
16. 3-Oxo-5,6-dehydrosuberyl-CoA semialdehyde + NADP + Water <=> 3-Oxo-5,6-dehydrosuberyl-CoA + NADPH + Hydrogen ion; enzyme: Protein maoC (maoC)
17. 3-Hydroxybutyryl-CoA + NAD => NADH + Hydrogen ion + Acetoacetyl-CoA; enzyme: Probable enoyl-CoA hydratase paaF (paaF)
18. Water + 5-Carboxy-2-pentenoyl-CoA => (3S)-3-Hydroxyadipyl-CoA; enzyme: Probable enoyl-CoA hydratase paaF (paaF)